A compound

## Properties
- Formula: C8H8NO3SR

## Reactions
- 3-Hydroxy-4-methylanthranilyl-[aryl-carrier protein] + NADH + H+ + Oxygen <=> this compound + NAD+ + H2O (R11424, EC 1.14.13.223)

Name of this compound: 3,5-Dihydroxy-4-methylanthranilyl-[aryl-carrier protein]
KEGG compound C21376
Also called: 3,5-Dihydroxy-4-methylanthranilyl-[acp]

## Cross-references
- PubChem: 319902606
